An enzyme

## Reaction
* ATP + H2O + quaternary amine-[quaternary amine-binding protein][side 1] = ADP + phosphate + quaternary amine[side 2] + [quaternary amine-binding protein][side 1]

## Substrates
* ATP; H2O; quaternary amine-[quaternary amine-binding protein][side 1]

## Products
* ADP; phosphate; quaternary amine[side 2]; [quaternary amine-binding protein][side 1]

This enzyme is ABC-type quaternary amine transporter.
EC 7.6.2.9
Class: Translocases > Catalysing the translocation of other compounds > Linked to the hydrolysis of a nucleoside triphosphate
Systematic name: ATP phosphohydrolase (ABC-type, quaternary-amine-importing)
Also called: glycine betaine ABC transporter; ProVWX; quaternary-amine ABC transporter; quaternary-amine-transporting ATPase (ambiguous)

## Comment
* An ATP-binding cassette (ABC) type transporter, characterized by the presence of two similar ATP-binding domains/proteins and two integral membrane domains/proteins. Does not undergo phosphorylation during the transport process. A bacterial enzyme that interacts with an extracytoplasmic substrate binding protein and mediates the high affinity uptake of quaternary amine derivatives.

## Orthologs
* glycine betaine/proline transport system ATP-binding protein (proV, K02000): E. coli proV
* osmoprotectant transport system ATP-binding protein (opuA, K05847): E. coli yehX

## History
* EC 7.6.2.9 created 2000 as EC 3.6.3.32, transferred 2018 to EC 7.6.2.9

## References
* Kuan G et al. Phylogenetic analyses of the ATP-binding constituents of bacterial extracytoplasmic receptor-dependent ABC-type nutrient uptake permeases. Res Microbiol 146:271-8 (1995) PMID:7569321
* Kempf B et al. Lipoprotein from the osmoregulated ABC transport system OpuA of Bacillus subtilis: purification of the glycine betaine binding protein and characterization of a functional lipidless mutant. J Bacteriol 179:6213-20 (1997) PMID:9335265
* Saier MH Jr. Molecular phylogeny as a basis for the classification of transport proteins from bacteria, archaea and eukarya. Adv Microb Physiol 40:81-136 (1998) PMID:9889977
